propaphos
Mus musculus, Comparative Toxicogenomics Database, MeSH C019540

Interactions in context:
- propaphos binds to and results in increased activity of NR1I2 protein (PMID 21115097)

Effects on cell and tissue processes:
- [Dextran Sulfate affects organophosphate metabolic process] which results in decreased abundance of propaphos, in Testis (PMID 35093514)
